Relations of Homo sapiens CRYZL1 in Comparative Toxicogenomics Database, through Pathway Commons
Pathway Commons computed the links between genes from records about chemicals. Many just mean that two genes share a chemical or a treatment in the cited papers.

CRYZL1 has its expression controlled by FGF2 [PMID 37664457].
CRYZL1 has its state changed by AQP7 [PMID 11972053, 32406909]; AQP9 [PMID 11972053, 19341753, 32406909]; AS3MT [PMID 28537708, 32406909]; CTSL [PMID 23968587, 32406909]; GSTO1 [PMID 16930657, 32406909]; PNP [PMID 12928150, 19248796, 32406909]; SLCO1B1 [PMID 16479312, 32406909].
CRYZL1 is affected by (+)-catechin [PMID 24763279]; (-)-epigallocatechin 3-gallate [PMID 22079256]; CGP 52608 [PMID 28238834]; aflatoxin B1 [PMID 27153756]; arsenite(3-) [PMID 32406909]; atrazine [PMID 22378314]; copper(II) sulfate [PMID 19549813]; dicrotophos [PMID 28302478]; doxorubicin [PMID 29803840]; ivermectin [PMID 32959892]; methyl methanesulfonate [PMID 23649840]; methylmercury chloride [PMID 28001369]; methylparaben [PMID 31745603]; ozone [PMID 35430440]; potassium chromate [PMID 22079256]; quercetin [PMID 21632981]; quercitrin [PMID 25193878]; valproic acid [PMID 23179753, 25979313, 29154799]; vorinostat [PMID 27188386].
CRYZL1 is in a complex with G3BP1; RORA.